MNXR130168: glucuronosyltransferase

Reaction: UDP (MNXM1102128) + 8-Hydroxyquinoline glucuronide (MNXM166705) = UDP-alpha-D-glucuronate (MNXM1104890) + quinolin-8-ol (MNXM7731)
Mass and charge balanced.
Compounds:
- UDP (MNXM1102128; chebi:58223), C9H11N2O12P2, charge -3, SMILES O=C1C=CN([C@@H]2O[C@H](COP(=O)([O-])OP(=O)([O-])[O-])[C@@H](O)[C@H]2O)C(=O)N1
- 8-Hydroxyquinoline glucuronide (MNXM166705; sabiorkM:26094), C15H15NO7, charge 0, SMILES O=C(O)C1OC(OC2=CC=CC3=CC=CN=C32)C(O)C(O)C1O
- UDP-alpha-D-glucuronate (MNXM1104890; chebi:58052), C15H19N2O18P2, charge -3, SMILES O=C1C=CN([C@@H]2O[C@H](COP(=O)([O-])OP(=O)([O-])O[C@H]3O[C@H](C(=O)[O-])[C@@H](O)[C@H](O)[C@H]3O)[C@@H](O)[C@H]2O)C(=O)N1
- quinolin-8-ol (MNXM7731; chebi:48981), C9H7NO, charge 0, SMILES OC1=CC=CC2=C1N=CC=C2
EC numbers: 2.4.1.17 (glucuronosyltransferase)

The same reaction in each source database:
- SABIO-RK 10936: UDPglucuronate + 8-Hydroxyquinoline = UDP + 8-Hydroxyquinoline glucuronide
